Regulon: YycF regulon
Species: Bacillus subtilis 168
Database: DBTBS 4.1
Description: essential gene; transcribed during exponential growth and shut down at the entry into stationary phase (Spo0A-independent); modulates expression of ftsAZ; similar to two-component response regulator [YycG]
Consensus sequence: TGTWAH-NNNNN-TGTWAH where W = A|T; H=A|C|T
Positions: relative to the transcription start

Activated targets (6):
Operon ftsAZ
  - ftsA, cell-division protein essential for Z-ring assembly: SigA promoter, site TTATTTTTTGTTACACACTTGTAAAGCCACATT at -70:-38, Howell A, et al. (2003): GS FT; Fukuchi K, et al. (2000): RG DP GS SDS-PAGE
- yocH: SigA promoter, site TCCTTCATGTAAAGGAACTGTAATCTAAAT at -80:-51, Howell A, et al. (2003): GS FT; ykvT ykvT None Positive 1448278..1448309 None TAACAGGTGTAAATAAAATGTAAAGTACCAAA Howell A, et al. (2003): HM FT
Operon tagDEF
  - tagD, glycerol-3-phosphate cytidylyltransferase: SigA promoter, site CAAAGGATTAACATTATCTTTACATTAAATT at -177:-147, Howell A, et al. (2003): HM FT
- lytE, cell wall dl-endopeptidase; phosphatase-associated protein (major autolysin): SigA promoter, site ATTTGTCACATGAAGTCAAGAC at -57:-34, Bisicchia P, et al. (2007): AR RG GS HM
- yvcE: SigA promoter, site GTTTGAAACATAAATGTAATAAA at -65:-42, Bisicchia P, et al. (2007): AR RG GS HM
- ydjM: SigA promoter, site CTTTGTAACATTACTGTAAGGAT at -65:-42, Bisicchia P, et al. (2007): AR RG GS HM

Repressed targets (2):
- yoeB: SigA promoter, site TATTGTAATCTATCCGTAATTATTGTAACATTTGTAACATA at -38:+3, Bisicchia P, et al. (2007): AR RG GS HM
- yjeA: SigA promoter, site AAATGTGAAATAAATGTTACTAC at -5:+17, Bisicchia P, et al. (2007): AR RG GS HM
